Transcription factor: KAT5 (lysine acetyltransferase 5)
Organism: Homo sapiens
Source: CollecTRI
Content: signed transcription factor to target gene interactions collected from curated and text-mined resources

Activated targets (7):
- COL2A1 (collagen type II alpha 1 chain): ExTRI, Pavlidis2021; PMID 18390577
- ERCC1 (ERCC excision repair 1, endonuclease non-catalytic subunit): TRRUST; PMID 22159227
- NPPA (natriuretic peptide A): ExTRI, GEREDB; PMID 16597624
- PGR (progesterone receptor): GEREDB; PMID 10364196
- SOX4 (SRY-box transcription factor 4): GOA; PMID 26291311
- SOX5 (SRY-box transcription factor 5): GEREDB; PMID 18390577
- SRF (serum response factor): GEREDB; PMID 15591049

Repressed targets (4):
- GMPS (guanosine monophosphate synthase): TRRUST; PMID 21453247
- SOD2 (superoxide dismutase 2): GEREDB; PMID 10393559
- STAT3 (signal transducer and activator of transcription 3): TRRUST; PMID 12551922
- HDC (histidine decarboxylase): ExTRI, TRRUST; PMID 17827213

Targets with no sign in the literature, counted as activated by default (48):
- ABL1 (ABL proto-oncogene 1, non-receptor tyrosine kinase): ExTRI; PMID 23444400
- ACTL6A (actin like 6A): ExTRI; PMID 14695187
- APOC3 (apolipoprotein C3): ExTRI; PMID 17996965
- AR (androgen receptor): ExTRI; PMID 11994312
- BIRC2 (baculoviral IAP repeat containing 2): ExTRI; PMID 22249179
- BMP4 (bone morphogenetic protein 4): ExTRI; PMID 12944425
- CD4 (CD4 molecule): ExTRI; PMID 23609452
- CD44 (CD44 molecule (IN blood group)): ExTRI; PMID 21858214
- CD82 (CD82 molecule): ExTRI; PMID 15592452
- CDK1 (cyclin dependent kinase 1): ExTRI; PMID 21324423
- CDKN1A (cyclin dependent kinase inhibitor 1A): ExTRI; PMID 16601686, 17671089, 20351180
- CLASP1 (cytoplasmic linker associated protein 1): ExTRI; PMID 23444400
- CREBBP (CREB binding lysine acetyltransferase): ExTRI; PMID 14687547
- CSF2 (colony stimulating factor 2): ExTRI; PMID 20802406
- CXCL8 (C-X-C motif chemokine ligand 8): ExTRI, NTNU curated; PMID 22249179
- DNTTIP2 (deoxynucleotidyltransferase terminal interacting protein 2): ExTRI; PMID 21668587
- EP400 (E1A binding protein p400): ExTRI; PMID 20133580
- H2AZ1 (H2A.Z variant histone 1): ExTRI; PMID 20351180
- HSPA4 (heat shock protein family A (Hsp70) member 4): ExTRI; PMID 24639513
- IFNG (interferon gamma): ExTRI; PMID 23609452
- IL2 (interleukin 2): TRRUST; PMID 11145913
- ITPR1 (inositol 1,4,5-trisphosphate receptor type 1): ExTRI; PMID 20351180
- KAT5 (lysine acetyltransferase 5): ExTRI; PMID 16597624, 17728759
- KLK3 (kallikrein related peptidase 3): ExTRI, NTNU curated; PMID 11994312, 12717424
- LEPR (leptin receptor): ExTRI; PMID 16332686
- MAPRE1 (microtubule associated protein RP/EB family member 1): ExTRI; PMID 23444400
- MMP14 (matrix metallopeptidase 14): ExTRI; PMID 17405818
- MYB (MYB proto-oncogene, transcription factor): ExTRI; PMID 22110127
- MYC (MYC proto-oncogene, bHLH transcription factor): ExTRI; PMID 22110127
- OGA (O-GlcNAcase): ExTRI; PMID 15988028, 17360565, 18458078
- PLA2G4A (phospholipase A2 group IVA): ExTRI; PMID 18708082, 20802406, 9169405
- PLA2G6 (phospholipase A2 group VI): ExTRI; PMID 24518041
- PPP2R5C (protein phosphatase 2 regulatory subunit B'gamma): ExTRI; PMID 22354990
- PRKACA (protein kinase cAMP-activated catalytic subunit alpha): ExTRI; PMID 10720489
- PRL (prolactin): ExTRI; PMID 24075908
- RHO (rhodopsin): ExTRI; PMID 22354990
- RRM1 (ribonucleotide reductase catalytic subunit M1): ExTRI; PMID 20159953
- SART3 (spliceosome associated factor 3, U4/U6 recycling protein): ExTRI; PMID 22132941, 23088399
- SLC3A2 (solute carrier family 3 member 2): ExTRI; PMID 11585798
- TAT (tyrosine aminotransferase): ExTRI; PMID 8607265
- TH (tyrosine hydroxylase): ExTRI; PMID 23609452
- TKT (transketolase): ExTRI; PMID 10684701
- TNF (tumor necrosis factor): ExTRI; PMID 12782627, 24069158
- TNFRSF11A (TNF receptor superfamily member 11a): ExTRI; PMID 22159227
- TP53 (tumor protein p53): ExTRI; PMID 18499675
- TP73 (tumor protein p73): ExTRI; PMID 18499675
- TRRAP (transformation/transcription domain associated protein): ExTRI; PMID 14695187
- XIAP (X-linked inhibitor of apoptosis): ExTRI; PMID 22249179
